Mitochondrial pathway: Cytochromes
Species: Homo sapiens
Database: MitoCarta3.0 (Rath et al. 2021, PMID:33174596)
Parent terms: is a Electron carriers

Members (4):
- CYB5B (cytochrome b5 type B): (outer membrane)
- CYC1 (cytochrome c1): (inner membrane)
- CYCS (cytochrome c, somatic): (intermembrane space)
- MT-CYB (mitochondrially encoded cytochrome b): (inner membrane)
